Ortholog: interleukin 32
KEGG ortholog K22632
Symbol: IL32

Pathways:
  Cytokine-cytokine receptor interaction (map04060)

Functional classification:
  KEGG Orthology (KO) > Brite Hierarchies > Protein families: signaling and cellular processes > Cytokines and neuropeptides
  Cytokines and neuropeptides > Cytokines > Interleukins

Genes in model organisms:
  Homo sapiens (human): IL32

References:
  Dahl CA et al. Identification of a novel gene expressed in activated natural killer cells and T cells. J Immunol 148:597-603 (1992) PMID:1729377
